Organism: Homo sapiens
Source: scConnect, family

Members (6):
PSMB1, PSMB2, PSMB5, PSMB6, PSMB8, PSMB9

Category: T1: Proteasome